Regulon: HmgQ regulon
Organism: Shewanella loihica PV-4
Source: RegPrecise 3
Regulator type: Transcription factor
Regulation mode: activator (repressor)
Size: 3 genes in 2 operons
Method: comparative genomics reconstruction; positions are relative to the first gene's start codon
Biological process: Tyrosine degradation
Effector: 4-hydroxyphenylpyruvate
Regulator family: LysR
Regulator locus tag: Shew_2153
Regulog: HmgQ - Shewanellaceae

Regulated operons:
Operon hmgA-hpd
  Site: ATCTAAAATTTAGAT at -123 (score 5.8)
  hmgA (Shew_2154): Homogentisate 1,2-dioxygenase (EC 1.13.11.5)
  hpd (Shew_2155): 4-hydroxyphenylpyruvate dioxygenase (EC 1.13.11.27)
Operon hmgQ
  Site: ATCTAAATTTTAGAT at -46 (score 5.8)
  hmgQ (Shew_2153): Tyrosine degradation transcriptional regulator, LysR family
